enabled by ndufa4 Xenopus
Organism: Xenopus tropicalis
Type: Gene Ontology causal activity model

Activities:
1. ornithine decarboxylase activity, enabled by coxfa4 [loss-of-function mutant phenotype: PMID 39967265]
   part of: heart development (part of central nervous system development) [PMID 39967265]
Other statements:
- coxfa4 (active in cardiac myocyte) [single-cell RNA-sequencing: PMID 39967265]

Gene products: coxfa4